Left side:
- (E)-cinnamate [trans-cinnamate]: CHEBI:15669; formula C9H7O2, charge -1; SMILES O=C([O-])/C=C/c1ccccc1
- ATP [ATP(4−)]: CHEBI:30616; formula C10H12N5O13P3, charge -4; SMILES Nc1ncnc2c1ncn2[C@@H]1O[C@H](COP(=O)([O-])OP(=O)([O-])OP(=O)([O-])[O-])[C@@H](O)[C@H]1O
- CoA [coenzyme A(4−)]: CHEBI:57287; formula C21H32N7O16P3S, charge -4; SMILES CC(C)(COP(=O)([O-])OP(=O)([O-])OC[C@H]1O[C@@H](n2cnc3c(N)ncnc32)[C@H](O)[C@@H]1OP(=O)([O-])[O-])[C@@H](O)C(=O)NCCC(=O)NCCS
Right side:
- (E)-cinnamoyl-CoA [(E)-cinnamoyl-CoA(4−)]: CHEBI:57252; formula C30H38N7O17P3S, charge -4; SMILES CC(C)(COP(=O)([O-])OP(=O)([O-])OC[C@H]1O[C@@H](n2cnc3c(N)ncnc32)[C@H](O)[C@@H]1OP(=O)([O-])[O-])[C@@H](O)C(=O)NCCC(=O)NCCSC(=O)/C=C/c1ccccc1
- AMP [adenosine 5'-monophosphate(2−)]: CHEBI:456215; formula C10H12N5O7P, charge -2; SMILES Nc1ncnc2c1ncn2[C@@H]1O[C@H](COP(=O)([O-])[O-])[C@@H](O)[C@H]1O
- diphosphate [diphosphate(3−)]: CHEBI:33019; formula HO7P2, charge -3; SMILES O=P([O-])([O-])OP(=O)([O-])O
Reaction SMILES (left to right): O=C([O-])/C=C/C1=CC=CC=C1.NC1=NC=NC2=C1N=CN2[C@@H]1O[C@H](COP(=O)([O-])OP(=O)([O-])OP(=O)([O-])[O-])[C@@H](O)[C@H]1O.CC(C)(COP(=O)([O-])OP(=O)([O-])OC[C@H]1O[C@@H](N2C=NC3=C2N=CN=C3N)[C@H](O)[C@@H]1OP(=O)([O-])[O-])[C@@H](O)C(=O)NCCC(=O)NCCS>>CC(C)(COP(=O)([O-])OP(=O)([O-])OC[C@H]1O[C@@H](N2C=NC3=C2N=CN=C3N)[C@H](O)[C@@H]1OP(=O)([O-])[O-])[C@@H](O)C(=O)NCCC(=O)NCCSC(=O)/C=C/C1=CC=CC=C1.NC1=NC=NC2=C1N=CN2[C@@H]1O[C@H](COP(=O)([O-])[O-])[C@@H](O)[C@H]1O.O=P([O-])([O-])OP(=O)([O-])O
Status: approved, chemically balanced.

Enzymes curated in Swiss-Prot (11 proteins, 5 organisms):
- Arabidopsis thaliana (Mouse-ear cress): 4CLL6, 4-coumarate--CoA ligase-like 6 (Q84P24; physiological direction left-to-right; experimental; PMID:24838974)
- Nicotiana tabacum (Common tobacco): 4CL2, 4-coumarate--CoA ligase 2 (O24146; physiological direction left-to-right; experimental; PMID:8819324)
- Oryza sativa subsp. japonica (Rice): 4CL1, 4-coumarate--CoA ligase 1 (P17814; physiological direction left-to-right; experimental; PMID:21807887, PMID:23246835); 4CL2, 4-coumarate--CoA ligase 2 (Q42982; physiological direction left-to-right; experimental; PMID:21807887, PMID:23246835); 4CL4, 4-coumarate--CoA ligase 4 (Q67W82; physiological direction left-to-right; experimental; PMID:21807887, PMID:23246835); 4CL3, 4-coumarate--CoA ligase 3 (Q6ETN3; physiological direction left-to-right; experimental; PMID:21807887, PMID:23246835); 4CL5, 4-coumarate--CoA ligase 5 (Q6ZAC1; physiological direction left-to-right; experimental; PMID:21807887, PMID:23246835)
- Penicillium rubens (strain ATCC 28089 / DSM 1075 / NRRL 1951 / Wisconsin 54-1255) (Penicillium chrysogenum): aclA, Acyl-CoA ligase (B6HQT0; physiological direction left-to-right; experimental; PMID:19833221); phl, Phenylacetyl-CoA ligase (B6HVC6; physiological direction left-to-right; experimental; PMID:18834333)
- Petunia hybrida (Petunia): CNL, Trans-cinnamate:CoA ligase, peroxisomal (I3PB36; physiological direction left-to-right; experimental; PMID:22649270); 4CL1, 4-coumarate:CoA ligase 1 (I3PB37; physiological direction left-to-right; experimental; PMID:22649270)

Literature: PMID:21807887, PMID:22649270

These participants make up RHEA:64788: (E)-cinnamate + ATP + CoA = (E)-cinnamoyl-CoA + AMP + diphosphate
Gene Ontology function: GO:0106290 trans-cinnamate-CoA ligase activity
Cross-references: MetaCyc RXN-2001; KEGG R02255
Specific form of: a carboxylate + ATP + CoA = an acyl-CoA + AMP + diphosphate (RHEA:24336)
